3-(formylhydroxyamino)-2-(3-phenyl-1-propyl)butanoic acid (2,2-dimethyl-1-methylcarbamoyl-1-propyl)amide
Mus musculus, Comparative Toxicogenomics Database, MeSH C555398

Interactions in context:
- 3-(formylhydroxyamino)-2-(3-phenyl-1-propyl)butanoic acid (2,2-dimethyl-1-methylcarbamoyl-1-propyl)amide affects the reaction [RHBDF2 protein affects the reaction [bisphenol A results in increased secretion of HBEGF protein]] (PMID 28703301)
- 3-(formylhydroxyamino)-2-(3-phenyl-1-propyl)butanoic acid (2,2-dimethyl-1-methylcarbamoyl-1-propyl)amide inhibits the reaction [4-nonylphenol results in increased secretion of HBEGF protein] (PMID 28703301)
- 3-(formylhydroxyamino)-2-(3-phenyl-1-propyl)butanoic acid (2,2-dimethyl-1-methylcarbamoyl-1-propyl)amide inhibits the reaction [bisphenol A results in increased secretion of HBEGF protein] (PMID 28703301)
